Glycerophosphodiester phosphodiesterase 1 (GDE1, UniProt Q9NZC3)

Organism: Homo sapiens
Cofactors: Magnesium
EC: 3.1.4.44

Reactions catalysed:
CDP-Choline => Glycerol 3-phosphate + Choline
Glycerylphosphorylethanolamine => Glycerol 3-phosphate + Ethanolamine

Function:
Has glycerophosphoinositol phosphodiesterase activity. Has little or no activity towards glycerophosphocholine. GDE1 activity can be modulated by G-protein signaling pathways (By similarity).